Reactions and enzymes of one metabolic pathway (part 1 of 2)
1. 3beta-hydroxyandrost-5-en-17-one 3-sulfate + H2O = 3beta-hydroxyandrost-5-en-17-one + sulfate
   enzyme: arylsulfatase (type I) (EC 3.1.6.1) [Homo sapiens ARSF, ARSG, ARSK, ARSL, SULF1, SULF2; Mus musculus Arsg, Arsk, Sulf1, Sulf2]; steryl-sulfatase (EC 3.1.6.2) [Homo sapiens STS; Mus musculus Sts]; cerebroside-sulfatase (EC 3.1.6.8) [Homo sapiens ARSA; Mus musculus Arsa]
   note: natural substrates
   ids: KEGG R03404; MetaCyc STERYL-SULFATASE-RXN; BRENDA BR15971
2. estradiol-17alpha + NADP+ = estrone + NADPH + H+
   enzyme: estradiol 17alpha-dehydrogenase (EC 1.1.1.148); 3(or 17)alpha-hydroxysteroid dehydrogenase (EC 1.1.1.209) [Homo sapiens AKR1C1, AKR1C2, AKR1C4, DHRS9, HSD17B6, RDH16, RDH5; Mus musculus Akr1c21, Dhrs9, Hsd17b6, Rdh16, Rdh5]; 17beta-estradiol 17-dehydrogenase (EC 1.1.1.62) [Homo sapiens AKR1C1, AKR1C2, AKR1C3, AKR1C4, HSD17B11, HSD17B12, HSD17B13, HSD17B1, HSD17B2, HSD17B3, HSD17B7, HSD17B8; Mus musculus Hsd17b11, Hsd17b12, Hsd17b13, Hsd17b1, Hsd17b2, Hsd17b3, Hsd17b7, Hsd17b8, Dhrs11, Hsd17b6, Hsd17b10]
   note: NAD+ (see R02347); natural substrates
   ids: KEGG R02349; MetaCyc ESTRADIOL-17-ALPHA-DEHYDROGENASE-RXN; SABIO-RK 2297; BRENDA BR29213
3. estradiol-17alpha + NAD+ = estrone + NADH + H+
   enzyme: estradiol 17alpha-dehydrogenase (EC 1.1.1.148); 3(or 17)alpha-hydroxysteroid dehydrogenase (EC 1.1.1.209) [Homo sapiens AKR1C1, AKR1C2, AKR1C4, DHRS9, HSD17B6, RDH16, RDH5; Mus musculus Akr1c21, Dhrs9, Hsd17b6, Rdh16, Rdh5]
   note: NADP+ (see R02349); natural substrates
   ids: KEGG R02347; MetaCyc ESTRADIOL-17-ALPHA-DEHYDROGENASE-RXN_WOP; BRENDA BR29213_WOP
4. 17alpha,20alpha-dihydroxypregn-4-en-3-one + NADP+ = 17alpha-hydroxyprogesterone + NADPH + H+
   enzyme: 20alpha-hydroxysteroid dehydrogenase (EC 1.1.1.149) [Homo sapiens AKR1C1; Mus musculus Akr1c18]; carbonyl reductase (NADPH) (EC 1.1.1.184) [Homo sapiens CBR1, CBR3, DHRS4; Mus musculus Cbr1, Cbr2, Cbr3, Dhrs4]; 3alpha(or 20beta)-hydroxysteroid dehydrogenase (EC 1.1.1.53) [Homo sapiens AKR1C1, AKR1C3, AKR1C4, DHRS9, HSD17B6, HSD17B10, RDH16, RDH5; Mus musculus Dhrs9, Hsd17b6, Hsd17b10, Rdh16, Rdh5]; 17beta-estradiol 17-dehydrogenase (EC 1.1.1.62) [Homo sapiens AKR1C1, AKR1C2, AKR1C3, AKR1C4, HSD17B11, HSD17B12, HSD17B13, HSD17B1, HSD17B2, HSD17B3, HSD17B7, HSD17B8; Mus musculus Hsd17b11, Hsd17b12, Hsd17b13, Hsd17b1, Hsd17b2, Hsd17b3, Hsd17b7, Hsd17b8, Dhrs11, Hsd17b6, Hsd17b10]
   note: NAD+ (see R03324); natural substrates
   ids: KEGG R03325; MetaCyc 1.1.1.149-RXN; SABIO-RK 3135; BRENDA BR29214,BS369977
5. 3alpha-hydroxy-5beta-androstane-17-one + NAD+ = 5beta-androstane-3,17-dione + NADH + H+
   enzyme: indanol dehydrogenase (EC 1.1.1.112) [Homo sapiens AKR1C1, AKR1C2]; 3alpha-hydroxy-5beta-androstane-17-one 3alpha-dehydrogenase (EC 1.1.1.152); carbonyl reductase (NADPH) (EC 1.1.1.184) [Homo sapiens CBR1, CBR3, DHRS4; Mus musculus Cbr1, Cbr2, Cbr3, Dhrs4]; 3beta(or 20alpha)-hydroxysteroid dehydrogenase (EC 1.1.1.210) [Homo sapiens HSD3B1, AKR1C1, AKR1C3, AKR1C4, HSD17B7; Mus musculus Hsd3b1, Hsd3b4, Hsd3b5, Hsd17b7]; 3alpha-hydroxysteroid 3-dehydrogenase (Re-specific) (EC 1.1.1.213); 3alpha-hydroxysteroid 3-dehydrogenase (EC 1.1.1.357) [Homo sapiens AKR1C1, AKR1C2, AKR1C3, AKR1C4]; 3alpha-hydroxysteroid 3-dehydrogenase (Si-specific) (EC 1.1.1.50); 3(or 17)beta-hydroxysteroid dehydrogenase (EC 1.1.1.51) [Homo sapiens AKR1C1, AKR1C2, AKR1C4, HSD17B1; Mus musculus Hsd17b1]
   note: natural substrates
   ids: KEGG R04309; MetaCyc 1.1.1.152-RXN; SABIO-RK 4008; BRENDA BR29217
6. androsterone + NADP+ = 5alpha-androstane-3,17-dione + NADPH + H+
   enzyme: all-trans-retinol dehydrogenase (NAD+) (EC 1.1.1.105) [Homo sapiens ADH1B, ADH4, ADH7, HSD17B13, DHRS9, DHRS7C, HSD17B6, RDH16, SDR16C5; Mus musculus Adh4, Adh7, Hsd17b13, Dhrs9, Dhrs7c, Hsd17b6, Rdh16, Rdh7, Sdr16c5]; indanol dehydrogenase (EC 1.1.1.112) [Homo sapiens AKR1C1, AKR1C2]; carbonyl reductase (NADPH) (EC 1.1.1.184) [Homo sapiens CBR1, CBR3, DHRS4; Mus musculus Cbr1, Cbr2, Cbr3, Dhrs4]; alcohol dehydrogenase (NADP+) (EC 1.1.1.2) [Homo sapiens AKR1A1, AKR7A3; Mus musculus Akr1a1; Saccharomyces cerevisiae S288C ADH6, ADH7, YPR1; Escherichia coli K-12 ahr, dkgA, dkgB, gpr, yahK, yeaE, yqhD]; 3(or 17)alpha-hydroxysteroid dehydrogenase (EC 1.1.1.209) [Homo sapiens AKR1C1, AKR1C2, AKR1C4, DHRS9, HSD17B6, RDH16, RDH5; Mus musculus Akr1c21, Dhrs9, Hsd17b6, Rdh16, Rdh5]; aldose reductase (EC 1.1.1.21) [Homo sapiens AKR1B1; Mus musculus Akr1b7, Akr1b8, Akr1b1; Saccharomyces cerevisiae S288C GRE3]; 3alpha-hydroxysteroid 3-dehydrogenase (Re-specific) (EC 1.1.1.213); 3alpha-hydroxysteroid 3-dehydrogenase (EC 1.1.1.357) [Homo sapiens AKR1C1, AKR1C2, AKR1C3, AKR1C4]; 3alpha-hydroxysteroid 3-dehydrogenase (Si-specific) (EC 1.1.1.50); trans-1,2-dihydrobenzene-1,2-diol dehydrogenase (EC 1.3.1.20) [Homo sapiens AKR1C1, AKR1C2, DHDH; Mus musculus Dhdh]
   note: natural substrates
   ids: KEGG R02477; MetaCyc 1.1.1.209-RXN; SABIO-RK 2409; BRENDA BR29252,BS372395
7. androsterone + NAD+ = 5alpha-androstane-3,17-dione + NADH + H+
   enzyme: all-trans-retinol dehydrogenase (NAD+) (EC 1.1.1.105) [Homo sapiens ADH1B, ADH4, ADH7, HSD17B13, DHRS9, DHRS7C, HSD17B6, RDH16, SDR16C5; Mus musculus Adh4, Adh7, Hsd17b13, Dhrs9, Dhrs7c, Hsd17b6, Rdh16, Rdh7, Sdr16c5]; indanol dehydrogenase (EC 1.1.1.112) [Homo sapiens AKR1C1, AKR1C2]; carbonyl reductase (NADPH) (EC 1.1.1.184) [Homo sapiens CBR1, CBR3, DHRS4; Mus musculus Cbr1, Cbr2, Cbr3, Dhrs4]; 3(or 17)alpha-hydroxysteroid dehydrogenase (EC 1.1.1.209) [Homo sapiens AKR1C1, AKR1C2, AKR1C4, DHRS9, HSD17B6, RDH16, RDH5; Mus musculus Akr1c21, Dhrs9, Hsd17b6, Rdh16, Rdh5]; 3beta(or 20alpha)-hydroxysteroid dehydrogenase (EC 1.1.1.210) [Homo sapiens HSD3B1, AKR1C1, AKR1C3, AKR1C4, HSD17B7; Mus musculus Hsd3b1, Hsd3b4, Hsd3b5, Hsd17b7]; 3alpha-hydroxysteroid 3-dehydrogenase (Re-specific) (EC 1.1.1.213); 3alpha(17beta)-hydroxysteroid dehydrogenase (NAD+) (EC 1.1.1.239) [Homo sapiens AKR1C3, HSD17B2, HSD17B8, HSD17B6, HSD17B10; Mus musculus Hsd17b2, Hsd17b8, Hsd17b6, Hsd17b10]; 3-hydroxyacyl-CoA dehydrogenase (EC 1.1.1.35) [Homo sapiens EHHADH, HSD17B10, HADH; Mus musculus Ehhadh, Hsd17b10, Hadh; Escherichia coli K-12 fadB, fadJ; Arabidopsis thaliana AIM1, MFP2; Bacillus subtilis subsp. subtilis str. 168 fadN]; 3alpha-hydroxysteroid 3-dehydrogenase (EC 1.1.1.357) [Homo sapiens AKR1C1, AKR1C2, AKR1C3, AKR1C4]; 3alpha-hydroxysteroid 3-dehydrogenase (Si-specific) (EC 1.1.1.50); 3(or 17)beta-hydroxysteroid dehydrogenase (EC 1.1.1.51) [Homo sapiens AKR1C1, AKR1C2, AKR1C4, HSD17B1; Mus musculus Hsd17b1]
   note: natural substrates
   ids: KEGG R02476; MetaCyc 1.1.1.209-RXN_WOP; SABIO-RK 2408; BRENDA BR29252_WOP,BS186973
8. Androsterone + UDP-glucuronate <=> Androsterone glucuronide + UDP
   enzyme: glucuronosyltransferase (EC 2.4.1.17) [Homo sapiens UGT1A10, UGT1A1, UGT1A3, UGT1A4, UGT1A5, UGT1A6, UGT1A7, UGT1A8, UGT1A9, UGT2A1, UGT2A2, UGT2A3; Mus musculus Ugt1a1, Ugt1a2, Ugt1a6, Ugt1a7, Ugt1a9, Ugt2a1, Ugt2a2, Ugt2a3, Ugt2b17; Arabidopsis thaliana IPUT1]
   note: natural substrates
   ids: KEGG R02478
9. 17,21-dihydroxy-5beta-pregnane-3,11,20-trione + NADP+ = cortisone + NADPH + H+
   enzyme: DELTA4-3-oxosteroid 5beta-reductase (EC 1.3.1.3) [Homo sapiens AKR1D1; Mus musculus Akr1d1; Arabidopsis thaliana VEP1]
   note: natural substrates
   ids: KEGG R02893; MetaCyc CORTISONE-BETA-REDUCTASE-RXN; SABIO-RK 2753; BRENDA BR36811
10. estradiol-17beta + reduced acceptor + O2 = 6beta-hydroxyestradiol-17beta + acceptor + H2O
   enzyme: estradiol 6beta-monooxygenase (EC 1.14.99.11)
   note: natural substrates, generic
   ids: KEGG R03086; MetaCyc ESTRADIOL-6-BETA-MONOOXYGENASE-RXN; BRENDA BR40395
11. estradiol-17beta + UDPglucuronate = estradiol-17beta-3-monoglucuronide + UDP
   enzyme: glucuronosyltransferase (EC 2.4.1.17) [Homo sapiens UGT1A10, UGT1A1, UGT1A3, UGT1A4, UGT1A5, UGT1A6, UGT1A7, UGT1A8, UGT1A9, UGT2A1, UGT2A2, UGT2A3; Mus musculus Ugt1a1, Ugt1a2, Ugt1a6, Ugt1a7, Ugt1a9, Ugt2a1, Ugt2a2, Ugt2a3, Ugt2b17; Arabidopsis thaliana IPUT1]
   note: natural substrates
   ids: KEGG R03091; SABIO-RK 2931; BRENDA BS322185
12. Estradiol-17beta + H+ + Oxygen + NADPH <=> 2-Hydroxyestradiol + NADP+ + H2O
   enzyme: unspecific monooxygenase (EC 1.14.14.1) [Homo sapiens CYP1A1, CYP1A2, CYP1B1, CYP26C1, CYP2A7, CYP2A13, CYP2C8, CYP2C9, CYP2C18, CYP2C19, CYP2D7, CYP2E1; Mus musculus Cyp1a1, Cyp1a2, Cyp1b1, Cyp2c37, Cyp2c38, Cyp2c39, Cyp2c54, Cyp2c55, Cyp26c1, Cyp2a4, Cyp2a5, Cyp2a12; Arabidopsis thaliana CYP86A2, CYP86A4, CYP86A7, CYP86A8; Bacillus subtilis subsp. subtilis str. 168 cypB, cypD]
   note: natural substrates
   ids: KEGG R03090; SABIO-RK 2930
13. Estradiol-17beta + H+ + Oxygen + NADH <=> 2-Hydroxyestradiol + NAD+ + H2O
   enzyme: unspecific monooxygenase (EC 1.14.14.1) [Homo sapiens CYP1A1, CYP1A2, CYP1B1, CYP26C1, CYP2A7, CYP2A13, CYP2C8, CYP2C9, CYP2C18, CYP2C19, CYP2D7, CYP2E1; Mus musculus Cyp1a1, Cyp1a2, Cyp1b1, Cyp2c37, Cyp2c38, Cyp2c39, Cyp2c54, Cyp2c55, Cyp26c1, Cyp2a4, Cyp2a5, Cyp2a12; Arabidopsis thaliana CYP86A2, CYP86A4, CYP86A7, CYP86A8; Bacillus subtilis subsp. subtilis str. 168 cypB, cypD]
   note: natural substrates
   ids: KEGG R03088
14. Estradiol-17beta + H+ + Oxygen + NADPH <=> Estriol + NADP+ + H2O
   enzyme: unspecific monooxygenase (EC 1.14.14.1) [Homo sapiens CYP1A1, CYP1A2, CYP1B1, CYP26C1, CYP2A7, CYP2A13, CYP2C8, CYP2C9, CYP2C18, CYP2C19, CYP2D7, CYP2E1; Mus musculus Cyp1a1, Cyp1a2, Cyp1b1, Cyp2c37, Cyp2c38, Cyp2c39, Cyp2c54, Cyp2c55, Cyp26c1, Cyp2a4, Cyp2a5, Cyp2a12; Arabidopsis thaliana CYP86A2, CYP86A4, CYP86A7, CYP86A8; Bacillus subtilis subsp. subtilis str. 168 cypB, cypD]
   note: natural substrates
   ids: KEGG R03089
15. corticosterone + reduced adrenal ferredoxin + O2 = 18-hydroxycorticosterone + oxidized adrenal ferredoxin + H2O
   enzyme: steroid 11beta-monooxygenase (EC 1.14.15.4) [Homo sapiens CYP11B1, CYP11B2; Mus musculus Cyp11b2]; corticosterone 18-monooxygenase (EC 1.14.15.5) [Homo sapiens CYP11B2; Mus musculus Cyp11b2]
   note: natural substrates, generic
   ids: KEGG R03262; MetaCyc RXN66-360; BRENDA BR40407,BS186781
16. 4-androstene-3,17-dione + reduced adrenal ferredoxin + O2 = 11beta-hydroxy-4-androstene-3,17-dione + oxidized adrenal ferredoxin + H2O
   enzyme: steroid 11beta-monooxygenase (EC 1.14.15.4) [Homo sapiens CYP11B1, CYP11B2; Mus musculus Cyp11b2]
   note: natural substrates, generic
   ids: KEGG R02725; MetaCyc RXN-21980; BRENDA BS186775
17. 18-hydroxycorticosterone + reduced adrenal ferredoxin + O2 = aldosterone + oxidized adrenal ferredoxin + H2O
   enzyme: steroid 11beta-monooxygenase (EC 1.14.15.4) [Homo sapiens CYP11B1, CYP11B2; Mus musculus Cyp11b2]; corticosterone 18-monooxygenase (EC 1.14.15.5) [Homo sapiens CYP11B2; Mus musculus Cyp11b2]
   note: natural substrates, generic
   ids: KEGG R03263; MetaCyc RXN66-361; BRENDA BS186783,BS424454
18. Cholesterol + Oxygen + 2 H+ + 2 Reduced adrenal ferredoxin <=> 20alpha-Hydroxycholesterol + H2O + 2 Oxidized adrenal ferredoxin
   enzyme: cholesterol monooxygenase (side-chain-cleaving) (EC 1.14.15.6) [Homo sapiens CYP11A1; Mus musculus Cyp11a1]
   note: first step of R02724 (R01454+R04854+R03933); natural substrates, protein
   ids: KEGG R01454
19. 17alpha,20alpha-Dihydroxycholesterol + 2 Oxygen + 4 H+ + 4 Reduced adrenal ferredoxin <=> 17alpha-Hydroxypregnenolone + 4-Methylpentanal + 3 H2O + 4 Oxidized adrenal ferredoxin
   enzyme: cholesterol monooxygenase (side-chain-cleaving) (EC 1.14.15.6) [Homo sapiens CYP11A1; Mus musculus Cyp11a1]
   note: two-step reaction (similar to R04854+R03933); natural substrates, protein
   ids: KEGG R04676
20. 20alpha-Hydroxycholesterol + Oxygen + 2 Reduced adrenal ferredoxin + 2 H+ <=> 20alpha,22beta-Dihydroxycholesterol + H2O + 2 Oxidized adrenal ferredoxin
   enzyme: cholesterol monooxygenase (side-chain-cleaving) (EC 1.14.15.6) [Homo sapiens CYP11A1; Mus musculus Cyp11a1]
   note: second step of R02724 (R01454+R04854+R03933); natural substrates, protein
   ids: KEGG R04854
21. 3beta-hydroxy-5alpha-pregnane-20-one + NADP+ = 5alpha-pregnan-3,20-dione + NADPH + H+
   enzyme: 3beta-hydroxy-DELTA5-steroid dehydrogenase (EC 1.1.1.145) [Homo sapiens HSD3B1, HSD3B2; Mus musculus Hsd3b1, Hsd3b2, Hsd3b3, Hsd3b6]; estradiol 17alpha-dehydrogenase (EC 1.1.1.148); 3(or 17)alpha-hydroxysteroid dehydrogenase (EC 1.1.1.209) [Homo sapiens AKR1C1, AKR1C2, AKR1C4, DHRS9, HSD17B6, RDH16, RDH5; Mus musculus Akr1c21, Dhrs9, Hsd17b6, Rdh16, Rdh5]; 3alpha-hydroxysteroid 3-dehydrogenase (Re-specific) (EC 1.1.1.213); 3beta-hydroxysteroid 3-dehydrogenase (EC 1.1.1.270) [Homo sapiens HSD3B1, AKR1C1, HSD17B7, DHRS11; Mus musculus Hsd3b1, Hsd3b4, Hsd3b5, Hsd17b7, Dhrs11; Saccharomyces cerevisiae S288C ERG27]; 3beta-hydroxy-5alpha-steroid dehydrogenase (EC 1.1.1.278); 3alpha-hydroxysteroid 3-dehydrogenase (EC 1.1.1.357) [Homo sapiens AKR1C1, AKR1C2, AKR1C3, AKR1C4]; 3alpha-hydroxysteroid 3-dehydrogenase (Si-specific) (EC 1.1.1.50); 3(or 17)beta-hydroxysteroid dehydrogenase (EC 1.1.1.51) [Homo sapiens AKR1C1, AKR1C2, AKR1C4, HSD17B1; Mus musculus Hsd17b1]
   note: natural substrates
   ids: KEGG R07138,R08957; MetaCyc 1.1.1.278-RXN,RXN66-567; SABIO-RK 13071; BRENDA BR47593,BS187716
22. 3'-phosphoadenylyl sulfate + estrone = adenosine 3',5'-bisphosphate + estrone 3-sulfate
   enzyme: bile-salt sulfotransferase (EC 2.8.2.14) [Homo sapiens SULT2A1; Mus musculus Sult2a1, Sult2a6]; steroid sulfotransferase (EC 2.8.2.15); alcohol sulfotransferase (EC 2.8.2.2) [Homo sapiens SULT1C3, SULT2A1, SULT2B1; Mus musculus Sult2a1, Sult2a2, Sult2a6, Sult2b1]; estrone sulfotransferase (EC 2.8.2.4) [Homo sapiens SULT1E1; Mus musculus Sult1e1]
   note: natural substrates
   ids: KEGG R02350; MetaCyc ESTRONE-SULFOTRANSFERASE-RXN; SABIO-RK 2298; BRENDA BR48119
23. 3'-Phosphoadenylyl sulfate + 2-Methoxyestrone <=> Adenosine 3',5'-bisphosphate + 2-Methoxyestrone 3-sulfate
   enzyme: steroid sulfotransferase (EC 2.8.2.15)
   note: natural substrates
   ids: KEGG R00536
24. 3'-Phosphoadenylyl sulfate + 2-Methoxy-17beta-estradiol <=> Adenosine 3',5'-bisphosphate + 2-Methoxyestradiol-17beta 3-sulfate
   enzyme: steroid sulfotransferase (EC 2.8.2.15)
   note: natural substrates
   ids: KEGG R00537
25. cholesterol + 2 reduced adrenodoxin + O2 + 2 H+ = (22R)-22-hydroxycholesterol + 2 oxidized adrenodoxin + H2O
   enzyme: cholesterol monooxygenase (side-chain-cleaving) (EC 1.14.15.6) [Homo sapiens CYP11A1; Mus musculus Cyp11a1]; no enzyme assigned
   note: first step of R02724 (R02723+R04855+R03933); natural substrates, generic
   ids: KEGG R02723; MetaCyc RXN-7875; BRENDA BR50360
26. (22R)-22-hydroxycholesterol + 2 reduced adrenodoxin + O2 + 2 H+ = (20R,22R)-20,22-dihydroxycholesterol + 2 oxidized adrenodoxin + H2O
   enzyme: no enzyme assigned; cholesterol monooxygenase (side-chain-cleaving) (EC 1.14.15.6) [Homo sapiens CYP11A1; Mus musculus Cyp11a1]
   note: second step of R02724 (R02723+R04855+R03933); natural substrates, generic
   ids: KEGG R04855; MetaCyc RXN66-338; BRENDA BR50361
27. (20R,22R)-20,22-dihydroxy-cholesterol + 2 reduced adrenodoxin + O2 + 2 H+ = pregnenolone + 4-methylpentanal + 2 oxidized adrenodoxin + 2 H2O
   enzyme: cholesterol monooxygenase (side-chain-cleaving) (EC 1.14.15.6) [Homo sapiens CYP11A1; Mus musculus Cyp11a1]; no enzyme assigned
   note: third step of R02724 (R01454+R04854+R03933 or R02723+R04855+R03933); natural substrates, generic
   ids: KEGG R03933; MetaCyc RXN66-339; BRENDA BR50362
28. 4-androstene-3,17-dione + NADPH = 5beta-androstan-3,17-dione + NADP+
   enzyme:  (EC 1.3.1); DELTA4-3-oxosteroid 5beta-reductase (EC 1.3.1.3) [Homo sapiens AKR1D1; Mus musculus Akr1d1; Arabidopsis thaliana VEP1]
   note: A flavoprotein. This bacterial enzyme, characterized from |FRAME: TAX-285|, is involved in androsterone degradation. cf. |FRAME: 1.3.99.5-RXN "EC 1.3.1.22, 3-oxo-5α-steroid 4-dehydrogenase (NADP+)"|.; natural substrates
   ids: KEGG R01835; MetaCyc RXN-16513; SABIO-RK 10858; BRENDA BS258364
29. 5beta-pregnane-3alpha-ol-20-one + NADH + H+ = 5beta-pregnan-3alpha,20-alpha-diol + NAD+
   enzyme: indanol dehydrogenase (EC 1.1.1.112) [Homo sapiens AKR1C1, AKR1C2]; 20alpha-hydroxysteroid dehydrogenase (EC 1.1.1.149) [Homo sapiens AKR1C1; Mus musculus Akr1c18]; 3alpha(or 20beta)-hydroxysteroid dehydrogenase (EC 1.1.1.53) [Homo sapiens AKR1C1, AKR1C3, AKR1C4, DHRS9, HSD17B6, HSD17B10, RDH16, RDH5; Mus musculus Dhrs9, Hsd17b6, Hsd17b10, Rdh16, Rdh5]
   note: natural substrates
   ids: KEGG R04847; MetaCyc RXN-21986_WOP; BRENDA BS187023_WOP
30. androst-4-ene-3,11,17-trione + NADPH = 11beta-hydroxyandrost-4-ene-3,17-dione + NADP+
   enzyme: 11beta-hydroxysteroid dehydrogenase (EC 1.1.1.146) [Homo sapiens HSD11B1; Mus musculus Hsd11b1; Arabidopsis thaliana HSD1]
   note: natural substrates
   ids: KEGG R04758; MetaCyc RXN-21983; BRENDA BS187260
31. 5alpha-androstan-3alpha,17beta-diol + NADP+ = 17beta-hydroxy-5alpha-androstan-3-one + NADPH
   enzyme: all-trans-retinol dehydrogenase (NAD+) (EC 1.1.1.105) [Homo sapiens ADH1B, ADH4, ADH7, HSD17B13, DHRS9, DHRS7C, HSD17B6, RDH16, SDR16C5; Mus musculus Adh4, Adh7, Hsd17b13, Dhrs9, Dhrs7c, Hsd17b6, Rdh16, Rdh7, Sdr16c5]; carbonyl reductase (NADPH) (EC 1.1.1.184) [Homo sapiens CBR1, CBR3, DHRS4; Mus musculus Cbr1, Cbr2, Cbr3, Dhrs4]; alcohol dehydrogenase (NADP+) (EC 1.1.1.2) [Homo sapiens AKR1A1, AKR7A3; Mus musculus Akr1a1; Saccharomyces cerevisiae S288C ADH6, ADH7, YPR1; Escherichia coli K-12 ahr, dkgA, dkgB, gpr, yahK, yeaE, yqhD]; 3(or 17)alpha-hydroxysteroid dehydrogenase (EC 1.1.1.209) [Homo sapiens AKR1C1, AKR1C2, AKR1C4, DHRS9, HSD17B6, RDH16, RDH5; Mus musculus Akr1c21, Dhrs9, Hsd17b6, Rdh16, Rdh5]; 3beta(or 20alpha)-hydroxysteroid dehydrogenase (EC 1.1.1.210) [Homo sapiens HSD3B1, AKR1C1, AKR1C3, AKR1C4, HSD17B7; Mus musculus Hsd3b1, Hsd3b4, Hsd3b5, Hsd17b7]; 3alpha-hydroxysteroid 3-dehydrogenase (Re-specific) (EC 1.1.1.213); 3beta-hydroxysteroid 3-dehydrogenase (EC 1.1.1.270) [Homo sapiens HSD3B1, AKR1C1, HSD17B7, DHRS11; Mus musculus Hsd3b1, Hsd3b4, Hsd3b5, Hsd17b7, Dhrs11; Saccharomyces cerevisiae S288C ERG27]; 3alpha-hydroxysteroid 3-dehydrogenase (EC 1.1.1.357) [Homo sapiens AKR1C1, AKR1C2, AKR1C3, AKR1C4]; 3alpha-hydroxysteroid 3-dehydrogenase (Si-specific) (EC 1.1.1.50); 3alpha(or 20beta)-hydroxysteroid dehydrogenase (EC 1.1.1.53) [Homo sapiens AKR1C1, AKR1C3, AKR1C4, DHRS9, HSD17B6, HSD17B10, RDH16, RDH5; Mus musculus Dhrs9, Hsd17b6, Hsd17b10, Rdh16, Rdh5]; trans-1,2-dihydrobenzene-1,2-diol dehydrogenase (EC 1.3.1.20) [Homo sapiens AKR1C1, AKR1C2, DHDH; Mus musculus Dhdh]
   note: The enzyme acts on multiple 3α-hydroxysteroids. A-specific with respect to NAD+ or NADP+. cf. |FRAME: RXN-13688 "EC 1.1.1.50, 3α-hydroxysteroid 3-dehydrogenase (B-specific)"|.; natural substrates
   ids: KEGG R08963; MetaCyc 1.1.1.210-RXN,RXN-12264; SABIO-RK 7911; BRENDA BS187692,BS257212_WOP
32. androst-5-ene-3beta,17beta-diol + NADP+ = dehydroepiandrosterone + NADPH
   enzyme: 3(or 17)beta-hydroxysteroid dehydrogenase (EC 1.1.1.51) [Homo sapiens AKR1C1, AKR1C2, AKR1C4, HSD17B1; Mus musculus Hsd17b1]; 17beta-estradiol 17-dehydrogenase (EC 1.1.1.62) [Homo sapiens AKR1C1, AKR1C2, AKR1C3, AKR1C4, HSD17B11, HSD17B12, HSD17B13, HSD17B1, HSD17B2, HSD17B3, HSD17B7, HSD17B8; Mus musculus Hsd17b11, Hsd17b12, Hsd17b13, Hsd17b1, Hsd17b2, Hsd17b3, Hsd17b7, Hsd17b8, Dhrs11, Hsd17b6, Hsd17b10]; testosterone 17beta-dehydrogenase (NADP+) (EC 1.1.1.64) [Homo sapiens AKR1B15, AKR1C3, HSD17B3; Mus musculus Hsd17b3]
   note: NAD+ (see R03406); natural substrates
   ids: KEGG R03407; MetaCyc RXN-21977; SABIO-RK 3210; BRENDA BS188301
33. androst-5-ene-3beta,17beta-diol + NAD+ = androst-5-ene-3beta-ol-17-one + NADH
   enzyme: 3alpha(17beta)-hydroxysteroid dehydrogenase (NAD+) (EC 1.1.1.239) [Homo sapiens AKR1C3, HSD17B2, HSD17B8, HSD17B6, HSD17B10; Mus musculus Hsd17b2, Hsd17b8, Hsd17b6, Hsd17b10]; 3(or 17)beta-hydroxysteroid dehydrogenase (EC 1.1.1.51) [Homo sapiens AKR1C1, AKR1C2, AKR1C4, HSD17B1; Mus musculus Hsd17b1]; 17beta-estradiol 17-dehydrogenase (EC 1.1.1.62) [Homo sapiens AKR1C1, AKR1C2, AKR1C3, AKR1C4, HSD17B11, HSD17B12, HSD17B13, HSD17B1, HSD17B2, HSD17B3, HSD17B7, HSD17B8; Mus musculus Hsd17b11, Hsd17b12, Hsd17b13, Hsd17b1, Hsd17b2, Hsd17b3, Hsd17b7, Hsd17b8, Dhrs11, Hsd17b6, Hsd17b10]
   note: NADP+ (see R03407); natural substrates
   ids: KEGG R03406; SABIO-RK 3209; BRENDA BS188505
34. 11beta-hydroxytestosterone + NAD+ = 11beta-hydroxyandrost-4-ene-3,17-dione + NADH
   enzyme: 3alpha(17beta)-hydroxysteroid dehydrogenase (NAD+) (EC 1.1.1.239) [Homo sapiens AKR1C3, HSD17B2, HSD17B8, HSD17B6, HSD17B10; Mus musculus Hsd17b2, Hsd17b8, Hsd17b6, Hsd17b10]; 17beta-estradiol 17-dehydrogenase (EC 1.1.1.62) [Homo sapiens AKR1C1, AKR1C2, AKR1C3, AKR1C4, HSD17B11, HSD17B12, HSD17B13, HSD17B1, HSD17B2, HSD17B3, HSD17B7, HSD17B8; Mus musculus Hsd17b11, Hsd17b12, Hsd17b13, Hsd17b1, Hsd17b2, Hsd17b3, Hsd17b7, Hsd17b8, Dhrs11, Hsd17b6, Hsd17b10]
   note: NADP+ (see R08980); natural substrates
   ids: KEGG R08945; MetaCyc RXN-22014; BRENDA BS188499
35. 3'-phosphoadenylylsulfate + dehydroepiandrosterone = adenosine 3',5'-bisphosphate + dehydroepiandrosterone 3-sulfate
   enzyme: aryl sulfotransferase (EC 2.8.2.1) [Homo sapiens SULT1A1, SULT1A2, SULT1A3, SULT1A4, SULT1B1, SULT1C2, SULT1C3, SULT1C4; Mus musculus Sult1a1, Sult1b1, Sult1c2]; bile-salt sulfotransferase (EC 2.8.2.14) [Homo sapiens SULT2A1; Mus musculus Sult2a1, Sult2a6]; steroid sulfotransferase (EC 2.8.2.15); alcohol sulfotransferase (EC 2.8.2.2) [Homo sapiens SULT1C3, SULT2A1, SULT2B1; Mus musculus Sult2a1, Sult2a2, Sult2a6, Sult2b1]; glycochenodeoxycholate sulfotransferase (EC 2.8.2.34) [Mus musculus Sult2a8]; estrone sulfotransferase (EC 2.8.2.4) [Homo sapiens SULT1E1; Mus musculus Sult1e1]
   note: natural substrates
   ids: KEGG R03405; MetaCyc RXN-20214; SABIO-RK 9168; BRENDA BS360111
36. 3'-phosphoadenylylsulfate + pregnenolone = adenosine 3',5'-bisphosphate + pregnenolone sulfate
   enzyme: bile-salt sulfotransferase (EC 2.8.2.14) [Homo sapiens SULT2A1; Mus musculus Sult2a1, Sult2a6]; steroid sulfotransferase (EC 2.8.2.15); alcohol sulfotransferase (EC 2.8.2.2) [Homo sapiens SULT1C3, SULT2A1, SULT2B1; Mus musculus Sult2a1, Sult2a2, Sult2a6, Sult2b1]; estrone sulfotransferase (EC 2.8.2.4) [Homo sapiens SULT1E1; Mus musculus Sult1e1]
   note: 3-hydroxysteroid sulfotransferase; natural substrates
   ids: KEGG R08978; MetaCyc RXN-20215; SABIO-RK 15237; BRENDA BS360202
37. 3'-phosphoadenylylsulfate + cholesterol = adenosine 3',5'-bisphosphate + cholesterol sulfate
   enzyme: bile-salt sulfotransferase (EC 2.8.2.14) [Homo sapiens SULT2A1; Mus musculus Sult2a1, Sult2a6]; steroid sulfotransferase (EC 2.8.2.15); alcohol sulfotransferase (EC 2.8.2.2) [Homo sapiens SULT1C3, SULT2A1, SULT2B1; Mus musculus Sult2a1, Sult2a2, Sult2a6, Sult2b1]
   note: 3-hydroxysteroid sulfotransferase; natural substrates
   ids: KEGG R08977; MetaCyc RXN66-602; SABIO-RK 15393; BRENDA BS360219,BS378388,BS386092
38. 3'-phosphoadenylylsulfate + beta-estradiol = adenosine 3',5'-bisphosphate + beta-estradiol 3-O-sulfate
   enzyme: aryl sulfotransferase (EC 2.8.2.1) [Homo sapiens SULT1A1, SULT1A2, SULT1A3, SULT1A4, SULT1B1, SULT1C2, SULT1C3, SULT1C4; Mus musculus Sult1a1, Sult1b1, Sult1c2]; bile-salt sulfotransferase (EC 2.8.2.14) [Homo sapiens SULT2A1; Mus musculus Sult2a1, Sult2a6]; steroid sulfotransferase (EC 2.8.2.15); alcohol sulfotransferase (EC 2.8.2.2) [Homo sapiens SULT1C3, SULT2A1, SULT2B1; Mus musculus Sult2a1, Sult2a2, Sult2a6, Sult2b1]; amine sulfotransferase (EC 2.8.2.3) [Mus musculus Sult3a1]; estrone sulfotransferase (EC 2.8.2.4) [Homo sapiens SULT1E1; Mus musculus Sult1e1]
   note: natural substrates
   ids: KEGG R00535; SABIO-RK 953; BRENDA BS360260,BS452476
39. 11-dehydrocorticosterone + NADPH = corticosterone + NADP+
   enzyme: 11beta-hydroxysteroid dehydrogenase (EC 1.1.1.146) [Homo sapiens HSD11B1; Mus musculus Hsd11b1; Arabidopsis thaliana HSD1]; 7beta-hydroxysteroid dehydrogenase (NADP+) (EC 1.1.1.201) [Homo sapiens HSD11B1; Mus musculus Hsd11b1]; 11beta-hydroxysteroid dehydrogenase (NAD+) (EC 1.1.1.B40)
   note: natural substrates
   ids: KEGG R03848; MetaCyc RXN-22012; SABIO-RK 3599; BRENDA BS370764
40. 11-Dehydrocorticosterone <=> 21-Hydroxy-5beta-pregnane-3,11,20-trione
   enzyme: no enzyme assigned
   note: incomplete reaction (unidentified donor); natural substrates
   ids: KEGG R08994
41. 17alpha-hydroxyprogesterone + [reduced NADPH-hemoprotein reductase] + O2 = androstenedione + acetate + [oxidized NADPH-hemoprotein reductase] + H2O
   enzyme: 17alpha-hydroxyprogesterone deacetylase (EC 1.14.14.32) [Homo sapiens CYP17A1; Mus musculus Cyp17a1]
   note: 17alpha-hydroxylase/17,20-lyase; natural substrates, generic, protein
   ids: KEGG R08518; BRENDA BR362
42. testosterone + O2 + [reduced NADPH-hemoprotein reductase] = 19-hydroxytestosterone + H2O + [oxidized NADPH-hemoprotein reductase]
   enzyme: aromatase (EC 1.14.14.14) [Homo sapiens CYP19A1; Mus musculus Cyp19a1]
   note: aromatase, ARO   three successive reactions (R02501+R04761+R03087)   subsequently R04761; natural substrates, generic, protein
   ids: KEGG R02501; BRENDA BR50743
43. 19-hydroxytestosterone + O2 + [reduced NADPH-hemoprotein reductase] = 19-oxotestosterone + 2 H2O + [oxidized NADPH-hemoprotein reductase]
   enzyme: aromatase (EC 1.14.14.14) [Homo sapiens CYP19A1; Mus musculus Cyp19a1]
   note: aromatase, ARO   following after R02501   subsequently R03087; natural substrates, generic, protein
   ids: KEGG R04761; BRENDA BR50744
44. 19-oxotestosterone + O2 + [reduced NADPH-hemoprotein reductase] = 17beta-estradiol + formate + H2O + [oxidized NADPH-hemoprotein reductase]
   enzyme: aromatase (EC 1.14.14.14) [Homo sapiens CYP19A1; Mus musculus Cyp19a1]
   note: aromatase, ARO   following after R04761; natural substrates, generic, protein
   ids: KEGG R03087; BRENDA BR50745
45. androst-4-ene-3,17-dione + O2 + [reduced NADPH-hemoprotein reductase] = 19-hydroxyandrost-4-ene-3,17-dione + H2O + [oxidized NADPH-hemoprotein reductase]
   enzyme: aromatase (EC 1.14.14.14) [Homo sapiens CYP19A1; Mus musculus Cyp19a1]
   note: aromatase, ARO   three successive reactions (R01840+R04759+R02351)   subsequently R04759; natural substrates, generic, protein
   ids: KEGG R01840; BRENDA BR50747,BS425925
46. 19-hydroxyandrost-4-ene-3,17-dione + O2 + [reduced NADPH-hemoprotein reductase] = 19-oxo-androst-4-ene-3,17-dione + 2 H2O + [oxidized NADPH-hemoprotein reductase]
   enzyme: aromatase (EC 1.14.14.14) [Homo sapiens CYP19A1; Mus musculus Cyp19a1]
   note: aromatase, ARO   following after R01840   subsequently R02351; natural substrates, generic, protein
   ids: KEGG R04759; BRENDA BR50748,BS425315
47. 19-oxoandrost-4-ene-3,17-dione + O2 + [reduced NADPH-hemoprotein reductase] = estrone + formate + H2O + [oxidized NADPH-hemoprotein reductase]
   enzyme: aromatase (EC 1.14.14.14) [Homo sapiens CYP19A1; Mus musculus Cyp19a1]
   note: aromatase, ARO   following after R04759; natural substrates, generic, protein
   ids: KEGG R02351; BRENDA BR50749,BS425316
48. 17alpha-hydroxypregnenolone + [reduced NADPH-hemoprotein reductase] + O2 = 3beta-hydroxyandrost-5-en-17-one + acetate + [oxidized NADPH-hemoprotein reductase] + H2O
   enzyme: 17alpha-hydroxyprogesterone deacetylase (EC 1.14.14.32) [Homo sapiens CYP17A1; Mus musculus Cyp17a1]
   note: 17alpha-hydroxylase/17,20-lyase; natural substrates, generic, protein
   ids: KEGG R08517; BRENDA BR51745
49. progesterone + [reduced NADPH-hemoprotein reductase] + O2 = 17alpha-hydroxyprogesterone + [oxidized NADPH-hemoprotein reductase] + H2O
   enzyme: steroid 17alpha-monooxygenase (EC 1.14.14.19) [Homo sapiens CYP17A1; Mus musculus Cyp17a1]; 17alpha-hydroxyprogesterone deacetylase (EC 1.14.14.32) [Homo sapiens CYP17A1; Mus musculus Cyp17a1]
   note: natural substrates, generic, protein
   ids: KEGG R02211; BRENDA BS258003
50. 17alpha-hydroxyprogesterone + [reduced NADPH-hemoprotein reductase] + O2 = 11-deoxycortisol + [oxidized NADPH-hemoprotein reductase] + H2O
   enzyme: steroid 21-monooxygenase (EC 1.14.14.16) [Homo sapiens CYP21A2; Mus musculus Cyp21]
   note: natural substrates, generic, protein
   ids: KEGG R03326; BRENDA BS427270
51. pregnenolone + [reduced NADPH-hemoprotein reductase] + O2 = 17alpha-hydroxypregnenolone + [oxidized NADPH-hemoprotein reductase] + H2O
   enzyme: steroid 17alpha-monooxygenase (EC 1.14.14.19) [Homo sapiens CYP17A1; Mus musculus Cyp17a1]; 17alpha-hydroxyprogesterone deacetylase (EC 1.14.14.32) [Homo sapiens CYP17A1; Mus musculus Cyp17a1]
   note: natural substrates, generic, protein
   ids: KEGG R03783; BRENDA BS427508
52. progesterone + [reduced NADPH-hemoprotein reductase] + O2 = 11-deoxycorticosterone + [oxidized NADPH-hemoprotein reductase] + H2O
   enzyme: steroid 21-monooxygenase (EC 1.14.14.16) [Homo sapiens CYP21A2; Mus musculus Cyp21]
   note: natural substrates, generic, protein
   ids: KEGG R02213; BRENDA BS427511
53. 5beta-pregnan-3-alpha-ol-20-one + NADP+ = 5beta-pregnan-3,20-dione + NADPH
   enzyme: indanol dehydrogenase (EC 1.1.1.112) [Homo sapiens AKR1C1, AKR1C2]; 20alpha-hydroxysteroid dehydrogenase (EC 1.1.1.149) [Homo sapiens AKR1C1; Mus musculus Akr1c18]; 3(or 17)alpha-hydroxysteroid dehydrogenase (EC 1.1.1.209) [Homo sapiens AKR1C1, AKR1C2, AKR1C4, DHRS9, HSD17B6, RDH16, RDH5; Mus musculus Akr1c21, Dhrs9, Hsd17b6, Rdh16, Rdh5]; 3alpha-hydroxysteroid 3-dehydrogenase (Re-specific) (EC 1.1.1.213); 3alpha-hydroxysteroid 3-dehydrogenase (EC 1.1.1.357) [Homo sapiens AKR1C1, AKR1C2, AKR1C3, AKR1C4]; 3alpha-hydroxysteroid 3-dehydrogenase (Si-specific) (EC 1.1.1.50); trans-1,2-dihydrobenzene-1,2-diol dehydrogenase (EC 1.3.1.20) [Homo sapiens AKR1C1, AKR1C2, DHDH; Mus musculus Dhdh]
   note: natural substrates
   ids: KEGG R04846; SABIO-RK 4491; BRENDA BS187016
54. 5beta-pregnan-3-alpha-ol-20-one + NAD+ = 5beta-pregnan-3,20-dione + NADH
   enzyme: indanol dehydrogenase (EC 1.1.1.112) [Homo sapiens AKR1C1, AKR1C2]; 3alpha-hydroxysteroid 3-dehydrogenase (Re-specific) (EC 1.1.1.213); 3alpha(17beta)-hydroxysteroid dehydrogenase (NAD+) (EC 1.1.1.239) [Homo sapiens AKR1C3, HSD17B2, HSD17B8, HSD17B6, HSD17B10; Mus musculus Hsd17b2, Hsd17b8, Hsd17b6, Hsd17b10]; 3alpha-hydroxysteroid 3-dehydrogenase (Si-specific) (EC 1.1.1.50); 3(or 17)beta-hydroxysteroid dehydrogenase (EC 1.1.1.51) [Homo sapiens AKR1C1, AKR1C2, AKR1C4, HSD17B1; Mus musculus Hsd17b1]
   note: natural substrates
   ids: KEGG R04845; SABIO-RK 4490; BRENDA BS187016_WOP
55. 5alpha-pregnan-3alpha,21-diol-20-one + NADP+ = 5alpha-pregnan-21alpha-ol-3,20-dione + NADPH
   enzyme: 3(or 17)alpha-hydroxysteroid dehydrogenase (EC 1.1.1.209) [Homo sapiens AKR1C1, AKR1C2, AKR1C4, DHRS9, HSD17B6, RDH16, RDH5; Mus musculus Akr1c21, Dhrs9, Hsd17b6, Rdh16, Rdh5]; 3alpha-hydroxysteroid 3-dehydrogenase (Re-specific) (EC 1.1.1.213); 3alpha-hydroxysteroid 3-dehydrogenase (EC 1.1.1.357) [Homo sapiens AKR1C1, AKR1C2, AKR1C3, AKR1C4]
   note: natural substrates
   ids: KEGG R08955; SABIO-RK 13066; BRENDA BS187705
56. 3alpha,17alpha,21-trihydroxy-5beta-pregnan-11,20-dione + NADP+ = 17alpha,21-dihydroxy-5beta-pregnan-3,11,20-trione + NADPH
   enzyme: 3(or 17)alpha-hydroxysteroid dehydrogenase (EC 1.1.1.209) [Homo sapiens AKR1C1, AKR1C2, AKR1C4, DHRS9, HSD17B6, RDH16, RDH5; Mus musculus Akr1c21, Dhrs9, Hsd17b6, Rdh16, Rdh5]; 3alpha-hydroxysteroid 3-dehydrogenase (Re-specific) (EC 1.1.1.213); 3alpha-hydroxysteroid 3-dehydrogenase (Si-specific) (EC 1.1.1.50)
   note: natural substrates
   ids: KEGG R04830; SABIO-RK 11519; BRENDA BS257226
57. 21-hydroxypregn-4-ene-3,20-dione + NADPH = 21-hydroxy-5alpha-pregnan-3,20-dione + NADP+
   enzyme: 3-oxo-5alpha-steroid 4-dehydrogenase (NADP+) (EC 1.3.1.22) [Homo sapiens SRD5A1, SRD5A2, SRD5A3; Mus musculus Srd5a1, Srd5a2, Srd5a3; Arabidopsis thaliana DET2]
   note: natural substrates
   ids: KEGG R08954; BRENDA BS258532
58. estriol + UDPglucuronate = UDP + estriol-16 alpha-glucuronide
   enzyme: glucuronosyltransferase (EC 2.4.1.17) [Homo sapiens UGT1A10, UGT1A1, UGT1A3, UGT1A4, UGT1A5, UGT1A6, UGT1A7, UGT1A8, UGT1A9, UGT2A1, UGT2A2, UGT2A3; Mus musculus Ugt1a1, Ugt1a2, Ugt1a6, Ugt1a7, Ugt1a9, Ugt2a1, Ugt2a2, Ugt2a3, Ugt2b17; Arabidopsis thaliana IPUT1]
   note: natural substrates
   ids: KEGG R04683; BRENDA BS322189
59. etiocholanone + UDPglucuronate = UDP + etiocholanone O-glucuronide
   enzyme: glucuronosyltransferase (EC 2.4.1.17) [Homo sapiens UGT1A10, UGT1A1, UGT1A3, UGT1A4, UGT1A5, UGT1A6, UGT1A7, UGT1A8, UGT1A9, UGT2A1, UGT2A2, UGT2A3; Mus musculus Ugt1a1, Ugt1a2, Ugt1a6, Ugt1a7, Ugt1a9, Ugt2a1, Ugt2a2, Ugt2a3, Ugt2b17; Arabidopsis thaliana IPUT1]
   note: natural substrates
   ids: KEGG R04352; BRENDA BS322190
60. estrone + UDPglucuronate = UDP + estrone 3-O-glucuronide
   enzyme: glucuronosyltransferase (EC 2.4.1.17) [Homo sapiens UGT1A10, UGT1A1, UGT1A3, UGT1A4, UGT1A5, UGT1A6, UGT1A7, UGT1A8, UGT1A9, UGT2A1, UGT2A2, UGT2A3; Mus musculus Ugt1a1, Ugt1a2, Ugt1a6, Ugt1a7, Ugt1a9, Ugt2a1, Ugt2a2, Ugt2a3, Ugt2b17; Arabidopsis thaliana IPUT1]
   note: natural substrates
   ids: KEGG R02358; BRENDA BS322194
61. 5alpha-pregnan-3alpha-ol-20-one + NADPH = 5alpha-pregnan-3alpha,20alpha-diol + NADP+
   enzyme: 20alpha-hydroxysteroid dehydrogenase (EC 1.1.1.149) [Homo sapiens AKR1C1; Mus musculus Akr1c18]
   note: natural substrates
   ids: KEGG R08959; SABIO-RK 10623; BRENDA BS372153
62. UDP-glucuronate + 2-methoxyestrone = UDP + 2-methoxyestrone beta-D-glucuronide
   enzyme: glucuronosyltransferase (EC 2.4.1.17) [Homo sapiens UGT1A10, UGT1A1, UGT1A3, UGT1A4, UGT1A5, UGT1A6, UGT1A7, UGT1A8, UGT1A9, UGT2A1, UGT2A2, UGT2A3; Mus musculus Ugt1a1, Ugt1a2, Ugt1a6, Ugt1a7, Ugt1a9, Ugt2a1, Ugt2a2, Ugt2a3, Ugt2b17; Arabidopsis thaliana IPUT1]
   note: natural substrates
   ids: KEGG R04353; BRENDA BS378071

Pathway: Steroid hormone biosynthesis (KEGG pathway; reactions matched in BKMS-react)